Automatic matches of the figure's words to Homo sapiens gene names (unchecked): TOPBP1, H2AX, MDC1, ATR, RAD17, ATRIP

Caption: DNA damage signaling at replication forks. During DNA replication, lesions (yellow square) in the DNA template block the progression of DNA polymerases and result in the stalling and uncoupling of replicative polymerases with helicase activities of the replication machinery at the lesion site, generating tracts of single-strand DNA (ssDNA) due to continuous unwinding of DNA by helicases. ssDNA is subsequently bound by RPA. RPA-ssDNA then serves to signal the recruitment of ATR through its interacting partner, ATRIP, where it phosphorylates and activates Chk1. ATR-Chk1 activation requires intricate crosstalk between TopBP1, BACH1, 9-1-1 complex, Timeless, Tipin and Claspin mediator proteins at the replication forks. ATR-Chk1 pathway serves to activate cell cycle checkpoint and DNA repair machinery to repair the DNA lesion
Paper: DNA damage tolerance: a double-edged sword guarding the genome. Gargi Ghosal, et al. Transl Cancer Res. 2013;2(3):107-129. PMC3779140, F2
Pathway figure: DNA damage signaling at replication forks
